MNXR178586: RXN4KF-55.c

Reaction: Momilactone B = momilactone A
Not balanced or not checked.
Compounds:
- Momilactone B (MNXM1106711; chebi:169709), C20H26O4, charge 0, SMILES C=C[C@]1(C)CC[C@@H]2C(=CC3OC(=O)[C@]4(C)[C@H]3[C@]23CCC4(O)OC3)C1
- momilactone A (MNXM733051; chebi:49191), C20H26O3, charge 0, SMILES C=C[C@]1(C)CC[C@@H]2C(=C[C@H]3OC(=O)[C@@]4(C)C(=O)CC[C@@]2(C)[C@@H]34)C1

The same reaction in each source database:
- ModelSEED rxn28869 (RXN4KF-55.c): momilactone A = momilactone B
